# Pancreatic islet
Organism: Homo sapiens
Source: UniProt tissue, tissue

Members (5):
1. KIF12, KIF27, PRICKLE2, RHBDF1, ZFAND5